Possible Homo sapiens genes, matched automatically to the figure's text: SUFU, GLI2, SMO

Caption: HH pathway activation in FLT3-ITD AML. Constitutive FLT3-ITD kinase activity induces the expression of GLI2, which permits responsiveness to HH ligands (illustrated using BioRender.com, accessed on 14 June 2021).
Paper: Hedgehog Signaling in Myeloid Malignancies. Ajay Abraham, et al. Cancers (Basel). 2021 Oct;13(19):4888. PMC8507617, F1
Pathway figure: Hedgehog Signaling in Myeloid Malignancies
